Organism: Homo sapiens
Type: enzyme
EC: 3.1.3.48
Location: Cytoplasm
General function: Involved in phosphatase activity
Specific function: Dephosphorylates cellular tyrosine kinases, including PTK2B/PYK2, and thereby regulates signaling via PTK2B/PYK2.
Domains: Y_phosphatase (PF00102)

## Reactions
Protein tyrosine phosphate + Water = protein tyrosine + Phosphate (experimental data)

## Associated metabolites
Phosphate; Water

## Gene Ontology
Cellular component: cell projection; podosome; cell junction; plasma membrane; cytoplasm; cytosol
Function: phosphoprotein phosphatase activity; protein tyrosine phosphatase activity; phosphatase activity; phosphoric ester hydrolase activity; hydrolase activity; catalytic activity; hydrolase activity, acting on ester bonds
Molecular function: non-membrane spanning protein tyrosine phosphatase activity
Process: cellular metabolic process; phosphorus metabolic process; phosphate metabolic process; dephosphorylation; protein amino acid dephosphorylation; metabolic process

## References
PMID 15489334, PMID 18669648, PMID 17081983, PMID 18088087, PMID 16964243, PMID 18220336, PMID 12665801, PMID 12853948, PMID 1472029, PMID 8454633, PMID 8349645, PMID 7509295, PMID 9857189

Protein: Tyrosine-protein phosphatase non-receptor type 12 (gene PTPN12, UniProt Q05209, HMDBP08927, locus 7q11.23); also called PTP-PEST, PTPG1, Protein-tyrosine phosphatase G1